An enzyme class
Reactions measured:
- H2O + Carboxylic ester <-> Alcohol + Carboxylate
- H2O + All-trans-Retinyl palmitate <-> Palmitate + Retinol
- H2O + Cocaine <-> Benzoate + Ecgonine methyl ester
- H2O + p-Nitrophenyl caproate <-> Hexanoate + p-Nitrophenol
- H2O + p-Nitrophenyl dodecanoate <-> Dodecanoate + p-Nitrophenol
- H2O + Valacyclovir <-> L-Valine + Acyclovir
- H2O + p-Nitrophenyl acetate <-> Acetate + p-Nitrophenol
- H2O + Phenylacetic acid <-> Acetate + Phenol
- H2O + p-Nitrophenyl propionate <-> Propanoate + p-Nitrophenol
- H2O + 1-Naphthylacetic acid <-> Acetate + alpha-Naphthol
- H2O + p-Nitrophenyl butyrate <-> Butanoate + p-Nitrophenol
- H2O + (S)-alpha-Cyano(6-methoxy-2-naphthyl)-methyl-(1S)-cis-3-(2,2-dichlorovinyl)-2,2-dimethylcyclopropane carboxylate <-> (1S)-cis-3-(2,2-Dichlorovinyl)-2,2-dimethylcyclopropane carboxylate + (S)-alpha-Cyano(6-methoxy-2-naphthyl)-methanol
- H2O + alpha-Cyano-(6-methoxy-2-naphthyl)-methyl-2,2,3,3-tetramethylcyclopropane-1-carboxylate <-> alpha-Cyano-(6-methoxy-2-naphthyl)-methanol + 1-Carboxy-2,2,3,3-tetramethylcyclopropane
- H2O + alpha-Cyano-(6-methoxy-2-naphthyl)-methyl-3-(2,2-dimethylvinyl)-2,2-dimethylcyclopropane carboxylate <-> alpha-Cyano-(6-methoxy-2-naphthyl)-methanol + 3-(2,2-Dimethylvinyl)-2,2-dimethylcyclopropane carboxylate
- H2O + (R)-alpha-Cyano(6-methoxy-2-naphthyl)-methyl-(1R)-trans-3-(2,2-dichlorovinyl)-2,2-dimethylcyclopropane carboxylate <-> (1R)-trans-3-(2,2-Dichlorovinyl)-2,2-dimethylcyclopropane carboxylate + (R)-alpha-Cyano(6-methoxy-2-naphthyl)-methanol
- H2O + (S)-alpha-Cyano(6-methoxy-2-naphthyl)-methyl-(1R)-trans-3-(2,2-dichlorovinyl)-2,2-dimethylcyclopropane carboxylate <-> (1R)-trans-3-(2,2-Dichlorovinyl)-2,2-dimethylcyclopropane carboxylate + (S)-alpha-Cyano(6-methoxy-2-naphthyl)-methanol
- H2O + (R)-alpha-Cyano(6-methoxy-2-naphthyl)-methyl-(2R)-2-(4-chlorophenyl)-3-methyl butanoate <-> (R)-alpha-Cyano(6-methoxy-2-naphthyl)-methanol + (2R)-2-(4-Chlorophenyl)-3-methyl butanoate
- H2O + (R)-alpha-Cyano(6-methoxy-2-naphthyl)-methyl-(1S)-trans-3-(2,2-dichlorovinyl)-2,2-dimethylcyclopropane carboxylate <-> (1S)-trans-3-(2,2-Dichlorovinyl)-2,2-dimethylcyclopropane carboxylate + (R)-alpha-Cyano(6-methoxy-2-naphthyl)-methanol
- H2O + Cypermethrin <-> 3-(2,2-Dichlorovinyl)-2,2-dimethylcyclopropane carboxylate + alpha-Cyano(3-phenoxyphenyl)methanol
- H2O + (S)-alpha-Cyano(6-methoxy-2-naphthyl)-methyl-(1S)-trans-3-(2,2-dichlorovinyl)-2,2-dimethylcyclopropane carboxylate <-> (1S)-trans-3-(2,2-Dichlorovinyl)-2,2-dimethylcyclopropane carboxylate + (S)-alpha-Cyano(6-methoxy-2-naphthyl)-methanol
- H2O + (S)-alpha-Cyano(6-methoxy-2-naphthyl)-methyl-(2R)-2-(4-chlorophenyl)-3-methyl butanoate <-> (2R)-2-(4-Chlorophenyl)-3-methyl butanoate + (S)-alpha-Cyano(6-methoxy-2-naphthyl)-methanol
- H2O + (S)-alpha-Cyano(6-methoxy-2-naphthyl)-methyl-(2S)-2-(4-chlorophenyl)-3-methyl butanoate <-> (S)-alpha-Cyano(6-methoxy-2-naphthyl)-methanol + (2S)-2-(4-Chlorophenyl)-3-methyl butanoate
- H2O + (S)-alpha-Cyano(6-methoxy-2-naphthyl)-methyl-(1R)-cis-3-(2,2-dichlorovinyl)-2,2-dimethylcyclopropane carboxylate <-> (1R)-cis-3-(2,2-Dichlorovinyl)-2,2-dimethylcyclopropane carboxylate + (S)-alpha-Cyano(6-methoxy-2-naphthyl)-methanol
- H2O + (R)-alpha-Cyano(6-methoxy-2-naphthyl)-methyl-(1S)-cis-3-(2,2-dichlorovinyl)-2,2-dimethylcyclopropane carboxylate <-> (1S)-cis-3-(2,2-Dichlorovinyl)-2,2-dimethylcyclopropane carboxylate + (R)-alpha-Cyano(6-methoxy-2-naphthyl)-methanol
- H2O + (R)-alpha-Cyano(6-methoxy-2-naphthyl)-methyl-(1R)-cis-3-(2,2-dichlorovinyl)-2,2-dimethylcyclopropane carboxylate <-> (R)-alpha-Cyano(6-methoxy-2-naphthyl)-methanol + (1R)-cis-3-(2,2-Dichlorovinyl)-2,2-dimethylcyclopropane carboxylate
- H2O + cis-Permethrin <-> 3-Phenoxybenzyl alcohol + cis-Dichlorochrysanthemic acid
- H2O + 1-RS-trans-Permethrin <-> 3-Phenoxybenzyl alcohol + 1-R,S-trans-Dichlorochrysanthemic acid
- H2O + Resmethrin <-> Methylchrysanthemic acid + 5-Benzyl-3-furylmethyl alcohol
- H2O + trans-Permethrin <-> 3-Phenoxybenzyl alcohol + trans-Dichlorochrysanthemic acid
- H2O + 1-R,S-cis-Permethrin <-> 1-R,S-cis-Dichlorochrysanthemic acid + 3-Phenoxybenzyl alcohol
- H2O + alpha-Cypermethrin <-> alpha-R,S-Cyano-(3-phenoxyphenyl)methyl alcohol + cis-Dichlorochrysanthemic acid
- H2O + p-Nitrophenyl valerate <-> Pentanoate + p-Nitrophenol
- H2O + Cholesteryl oleate <-> Cholesterol + Oleate
- H2O + Trioleoylglycerol <-> Oleate + sn-1,2-Dioleoylglycerol
- H2O + Ethyl hexanoate <-> Ethanol + Hexanoate
- H2O + Ethyl pentanoate <-> Ethanol + Pentanoate
- H2O + p-Nitrophenyl octanoate <-> Octanoate + p-Nitrophenol
- H2O + p-Nitrophenyl decanoate <-> Decanoate + p-Nitrophenol
- H2O + Ethyl propionate <-> Ethanol + Propanoate
- H2O + Ethyl butanoate <-> Ethanol + Butanoate
- H2O + Phenylthioacetate <-> Phenol + Thioacetate
- H2O + Hexanoyl acetate <-> Acetate + Hexanol
- H2O + Butyl acetate <-> Acetate + Butanol
- H2O + Propyl acetate <-> Acetate + 1-Propanol
- H2O + Acetic ester <-> Ethanol + Acetate
- H2O + 1-Naphthylbutanoic acid <-> Butanoate + alpha-Naphthol
- H2O + p-Nitrophenyl hexadecanoate <-> Palmitate + p-Nitrophenol
- H2O + p-Nitrophenyl tetradecanoate <-> Myristic acid + p-Nitrophenol
- H2O + Deltamethrin <-> Cyanide + 3-Phenoxybenzaldehyde + cis-Dibromochrysanthemic acid
- H2O + Esfenvalerate <-> Cyanide + cis-Dichlorochrysanthemic acid + 3-Phenoxybenzaldehyde
- H2O + Benzocaine <-> Ethanol + 4-Aminobenzoate
- H2O + Propyl 4-aminobenzoate <-> 4-Aminobenzoate + 1-Propanol
- H2O + Butyl 4-aminobenzoate <-> 4-Aminobenzoate + Butanol
- H2O + p-Nitrophenyl laurate <-> Dodecanoate + p-Nitrophenol
- H2O + Oseltamivir <-> Unknown + Oseltamivir carboxylate
- H2O + L-Methylphenidate <-> Methanol + Ritalinic acid
- H2O + D-Methylphenidate <-> Methanol + Ritalinic acid
- H2O + o-Nitrophenyl acetate <-> Acetate + o-Nitrophenol
- H2O + 5'-L-Phenylalanyl-floxuridine <-> L-Phenylalanine + 5-Fluorodeoxyuridine
- H2O + 5'-D-Phenylalanyl-floxuridine <-> D-Phenylalanine + 5-Fluorodeoxyuridine
- H2O + 3'-D-Phenylalanyl-floxuridine <-> D-Phenylalanine + 5-Fluorodeoxyuridine
- H2O + 3'-L-Phenylalanyl-floxuridine <-> L-Phenylalanine + 5-Fluorodeoxyuridine
- H2O + 5'-L-Prolyl-floxuridine <-> L-Proline + 5-Fluorodeoxyuridine
- H2O + 3'-L-Prolyl-floxuridine <-> L-Proline + 5-Fluorodeoxyuridine
- H2O + 5'-L-Leucyl-floxuridine <-> L-Leucine + 5-Fluorodeoxyuridine
- H2O + 3'-L-Leucyl-floxuridine <-> L-Leucine + 5-Fluorodeoxyuridine
- H2O + 3'-L-Lysyl-floxuridine <-> L-Lysine + 5-Fluorodeoxyuridine
- H2O + 5'-L-Lysyl-floxuridine <-> L-Lysine + 5-Fluorodeoxyuridine
- H2O + 3'-L-Isoleucyl-floxuridine <-> L-Isoleucine + 5-Fluorodeoxyuridine
- H2O + 3'-L-Aspartyl-floxuridine <-> L-Aspartate + 5-Fluorodeoxyuridine
- H2O + 5'-L-Aspartyl-floxuridine <-> L-Aspartate + 5-Fluorodeoxyuridine
- H2O + 5'-D-Valyl-floxuridine <-> D-Valine + 5-Fluorodeoxyuridine
- H2O + 5'-L-Valyl-floxuridine <-> L-Valine + 5-Fluorodeoxyuridine
- H2O + 3'-L-Valyl-floxuridine <-> L-Valine + 5-Fluorodeoxyuridine
- H2O + 3'-D-Valyl-floxuridine <-> D-Valine + 5-Fluorodeoxyuridine
- H2O + 5'-L-Isoleucyl-floxuridine <-> L-Isoleucine + 5-Fluorodeoxyuridine
- H2O + 3'-L-Phenylalanyl-gemcitabine <-> L-Phenylalanine + Gemcitabine
- H2O + 3'-D-Phenylalanyl-gemcitabine <-> D-Phenylalanine + Gemcitabine
- H2O + 5'-L-Phenylalanyl-gemcitabine <-> L-Phenylalanine + Gemcitabine
- H2O + 5'-D-Phenylalanyl-gemcitabine <-> D-Phenylalanine + Gemcitabine
- H2O + 3'-L-Valyl-gemcitabine <-> L-Valine + Gemcitabine
- H2O + 3'-L-Isoleucyl-gemcitabine <-> L-Isoleucine + Gemcitabine
- H2O + 3'-D-Valyl-gemcitabine <-> D-Valine + Gemcitabine
- H2O + 5'-L-Isoleucyl-gemcitabine <-> L-Isoleucine + Gemcitabine
- H2O + 5'-D-Valyl-gemcitabine <-> D-Valine + Gemcitabine
- H2O + 5'-L-Valyl-gemcitabine <-> L-Valine + Gemcitabine
- H2O + 5'-L-Phenylalanyl-2-bromo-5,6-dichloro-1-(beta-D-ribofuranosyl)benzimidazole <-> L-Phenylalanine + 2-Bromo-5,6-dichloro-1-(beta-D-ribofuranosyl)benzimidazole
- H2O + 5'-D-Phenylalanyl-2-bromo-5,6-dichloro-1-(beta-D-ribofuranosyl)benzimidazole <-> D-Phenylalanine + 2-Bromo-5,6-dichloro-1-(beta-D-ribofuranosyl)benzimidazole
- H2O + L-Phenylalanine ethyl ester <-> Ethanol + L-Phenylalanine
- H2O + L-Phenylalanine benzyl ester <-> L-Phenylalanine + Benzol
- H2O + N-Acetyl-L-phenylalanine ethyl ester <-> Ethanol + N-Acetyl-L-phenylalanine
- H2O + Irinotecan <-> SN-38 + 1,4'-Bipiperidine-1'-carboxylic acid
- H2O + 5'-Cinnamic acid-floxuridin <-> Cinnamic acid + 5-Fluorodeoxyuridine
- H2O + 3-Methylbutanol-cysteinylglycine <-> Glycine + Felinine
- H2O + Nafamostat <-> p-Guanidinobenzoic acid + 6-Amidino-2-naphthol
- H2O + Capecitabine <-> Unknown + 5'-Deoxy-5-fluorocytidine
- H2O + 4-Methylumbelliferyl acetate <-> Acetate + 4-Methylumbelliferone
- H2O + 4-Methylumbelliferyl butyrate <-> Butanoate + 4-Methylumbelliferone
- H2O + 4-Methylumbelliferyl heptanoate <-> 4-Methylumbelliferone + Heptanoate
- H2O + 4-Methylumbelliferyl octanoate <-> Octanoate + 4-Methylumbelliferone
- H2O + 4-Methylumbelliferyl laurate <-> Dodecanoate + 4-Methylumbelliferone
- H2O + 4-Methylumbelliferyl palmitate <-> Palmitate + 4-Methylumbelliferone
- H2O + 7-Ethyl-10-[4-(1-piperidino)-1-amino]-carbonyloxycamptothecin <-> SN-38 + 4-Amino-1-piperidinecarboxylic acid
- H2O + 7-Ethyl-10-[4-N-(5-aminopentanoic acid)-1-piperidino] carbonyloxycamptothecin <-> SN-38 + 4-((4-Carboxybutyl)amino)piperidine-1-carboxylic acid
- H2O + Triacetin <-> Acetate + Diacetin
- H2O + Tripropionin <-> Propanoate + Glycerol dipropionate
- H2O + Tributyrin <-> Butanoate + Dibutyrylglycerol
- H2O + Tricaprilin <-> Octanoate + Dioctanoylglycerol
- H2O + Trioleoylglycerol <-> Oleate + Dioleoylglycerol
- H2O + Vinylacetate <-> Acetate + Polyvinyl alcohol
- H2O + Vinyl propionate <-> Propanoate + Polyvinyl alcohol
- H2O + Vinyl butyrate <-> Butanoate + Polyvinyl alcohol
- H2O + Vinyl laurate <-> Dodecanoate + Polyvinyl alcohol
- H2O + Palmityl oleate <-> Oleate + 1-Hexadecanol
- H2O + Methyl indole-3-acetate <-> Methanol + Indole-3-acetate

EC 3.1.1.1, carboxylesterase (SABIO-RK enzyme)
Other names: methylbutyrase; carboxylic-ester hydrolase; ali-esterase; B-esterase; monobutyrase; cocaine esterase; procaine esterase; methylbutyrase; vitamin A esterase; butyryl esterase; carboxyesterase; carboxylate esterase; carboxylic esterase; methylbutyrate esterase; triacetin esterase; carboxyl ester hydrolase; butyrate esterase; alpha-carboxylesterase; propionyl esterase; nonspecific carboxylesterase; esterase D; esterase B; esterase A; serine esterase; carboxylic acid esterase; cocaine esterase
Class: Hydrolases > Acting on ester bonds > Carboxylic ester hydrolases